2 Indanone + Oxygen + 2 NADPH + 2 H+ <=> 2 Dihydrocoumarin + 2 NADP+
KEGG reaction R05432

Equation:
2 Indanone + Oxygen + 2 NADPH + 2 H+ <=> 2 Dihydrocoumarin + 2 NADP+

Compounds:
NADPH (C00005, C21H30N7O17P3)
NADP+ (C00006, C21H29N7O17P3)
Oxygen (C00007, O2)
H+ (C00080, H)
Indanone (C01504, C9H8O)
Dihydrocoumarin (C02274, C9H8O2)

Substrate-product pairs:
NADPH / NADP+ (RC00001)
Indanone / Dihydrocoumarin (RC00276)

Pathways:
Polycyclic aromatic hydrocarbon degradation (map00624)
Microbial metabolism in diverse environments (map01120)

Enzymes:
(EC 1.14.12.-)

Comment:
1-indanone monooxygenase
NADH (see R05430)
